Dutasteride
organism not stated, Comparative Toxicogenomics Database, MeSH D000068538

Dutasteride results in decreased activity of protein:
- SRD5A1 (PMID 18559427)
- SRD5A2 (PMID 20564326)

Effects on cell and tissue processes:
- Dutasteride results in decreased sterol 5-alpha reductase activity (PMID 28757136)
